# Nicotinamide-nucleotide adenylyltransferase 2 (NMA2, YGR010W, UniProt P53204); also called NAD(+) diphosphorylase 2, NAD(+) pyrophosphorylase 2, NMN adenylyltransferase 2

Organism: Saccharomyces cerevisiae S288C
EC: 2.7.7.1, 2.7.7.18
Location: Nucleus
General function: Involved in nucleotidyltransferase activity
Specific function: ATP + nicotinamide ribonucleotide = diphosphate + NAD(+);ATP + nicotinate ribonucleotide = diphosphate + deamido-NAD+

## Reactions
Nicotinic acid mononucleotide + hydron + Adenosine triphosphate => deamido-NAD(+) + Pyrophosphate
Nicotinamide ribotide + Adenosine triphosphate + hydron => Pyrophosphate + NAD
Adenosine triphosphate + hydron + Nicotinamide ribotide => Pyrophosphate + NAD
Adenosine triphosphate + hydron + Nicotinic acid mononucleotide => Pyrophosphate + deamido-NAD(+)

## Pathways
NAD metabolism (PW002421); Nicotinate and nicotinamide metabolism (ec00760)

## Metabolites
Adenosine triphosphate; NAD; Nicotinamide ribotide; Nicotinic acid mononucleotide; Pyrophosphate; deamido-NAD(+); NAD(+); nicotinic acid D-ribonucleotide; hydron

## Gene Ontology
Function: nucleotidyltransferase activity; catalytic activity; transferase activity; transferase activity, transferring phosphorus-containing groups
Process: cellular metabolic process; cofactor metabolic process; coenzyme metabolic process; coenzyme biosynthetic process; pyridine nucleotide biosynthetic process; nicotinamide nucleotide biosynthetic process; NAD biosynthetic process; metabolic process; biosynthetic process

## References
PMID 14562106, PMID 9169869, PMID 11884393, PMID 18407956, PMID 17330950